Organism: Vibrio atlanticus (strain LGP32) (Vibrio splendidus (strain Mel32))

Sub-pathway: protoheme from protoporphyrin-IX
Step 1 of 1: Ferrochelatase, gene hemH (VS_2267), UniProt B7VII4, EC 4.98.1.1
  heme b + 2 H(+) = protoporphyrin IX + Fe(2+) [RHEA:22584]
  Location: Cytoplasm
  Evidence for the pathway: by sequence model

Pathway: protoheme biosynthesis (porphyrin-containing compound metabolism) in Vibrio atlanticus (strain LGP32) (Vibrio splendidus (strain Mel32)).
